Possible Homo sapiens genes, matched automatically to the figure's text: CCR2, CCR5, RIPK1, MLKL, GSDMD, TNF, RNF115

Caption: (A) The molecular structure of DSF. (B) Overall structures of human GSDMDs.50 This figure has been reproduced from ref. 50 with permission from Elsevier Publications copyright 2019. (C) The anti-inflammatory mechanisms of DSF mainly include the inhibition of GSDMD, STING pathway, FROUNT pathway, and RIPK1 pathway. CCR, chemokine receptors; TNF, tumor necrosis factor; TNFR1, tumor necrosis factor receptor 1; RIPK1, receptor-interacting protein kinase 1; MLKL, mixed lineage kinase domain-like; GSDMD, gasdermin D; sGAS, cyclic GMP-AMP synthase; cGAMP, cyclic GMP-AMP; STING, stimulator of interferon genes; ER, endoplasmic reticulum; IFN, interferon
Paper: Disulfiram as an anti-inflammatory agent: mechanisms, nano-delivery strategies, and applications in non-oncologic diseases. Qiwen Jiang, et al. RSC Adv. 2025 Oct 1;15(43). PMC12486247, F2
Pathway figure: Disulfiram as an anti-inflammatory agent: mechanisms, nano-delivery strategies, and applications in non-oncologic diseases
